A drug

## Properties
  Formula: C18H23N5O3
  Exact mass: 357.1801
  Mol weight: 357.41

## Efficacy
  Analgesic, Cannabinoid receptor 2 agonist

## Targets
  CNR2

## Pathways of the targets
  Neuroactive ligand-receptor interaction (hsa04080)

This drug is Olorinab (USAN/INN).
KEGG drug D11429

## Classification
  Target-based classification of drugs > G Protein-coupled receptors > Rhodopsin family > Cannabinoid > CNR2

## Cross-references
  CAS: 1268881-20-4
  PubChem: 384585406
  PDB-CCD: KNF[PDBj]
